Possible Homo sapiens genes, matched automatically to the figure's text: NFKB2, TRAF4, REL, NFKB1, FOS, TRAF7, TRAF2, RELA, RELB, TNFRSF11A, TNFSF11, NFATC1, TRAF3, TRAF6, TRAF5, TRAF1

Caption: Schematic diagram demonstrating that ephB4-Fc suppresses osteoclast formation and bone resorption induced by Ti particles. Ti particles activated the NFκB pathway in the presence of RANKL. A total of 3 days later, ephrinB2 expression increased significantly. By adding ephB4-Fc, ephrinB2 was activated, which inhibited the C-FOS/NFATc1 signaling pathway and inhibited the gene expression of cathepsin-K, tartrate-resistant acid phosphatase and matrix metalloproteinase 9, by RANKL and Ti particles. Finally, ephB4-Fc inhibits osteoclasts differentiation and bone resorption by Ti particles. Ti, titanium; ephB4, erythropoietin-producing hepatocellular receptor 4; OC, osteoclast; NF-κB, nuclear factor κB; RANK, receptor activator of NF-κB; RANKL, RANK ligand; TRAP, tartrate-resistant acid phosphatase; C-FOS, Fos proto-oncogene, AP-1 transcription factor subunit; NFATc1, nuclear factor of activated T-cells 1.
Paper: Titanium particle-mediated osteoclastogenesis may be attenuated via bidirectional ephrin-B2/eph-B4 signaling in vitro. Yu-Wei Ge, et al. Int J Mol Med. 2018 Oct;42(4):2031-2041. PMC6108887, F10
Pathway figure: EphB4-Fc suppresses osteoclast formation and bone resorption
